# steroid 17,20-aldolase
EC 4.1.2.68
Also called: steroid-17,20-desmolase; steroid transketolase; desAB (gene names)

Orthologs
- steroid 17,20-aldolase (desB, K29277)
- steroid 17,20-aldolase (desA, K29276)
